iECIAI39_1322: Glycerophospholipid Metabolism (part 2 of 2)
Organism: Escherichia coli IAI39
225 reactions and 23 genes.

- H+ + Cis-hexadec-9-enoyl-[acyl-carrier protein] (n-C16:1) + Phosphate => Acyl carrier protein + Hexadecanoyl-phosphate (n-C16:1) in the cytosol. Acyl-(acyl carrier protein):phosphate acyltransferase (C16:1), encoded by acpP [ECIAI39_2067] and plsX [ECIAI39_2071]. MetaNetX MNXR95399.
- H2O + Hexadecanoyl-phosphate (n-C16:1) => 2 H+ + Hexadecenoate (n-C16:1) + Phosphate in the cytosol. Acylphosphatase (C16:1), encoded by yccX [ECIAI39_2177]. MetaNetX MNXR95880.
- 2-Acyl-sn-glycero-3-phosphoethanolamine (n-C16:1) + ATP + Hexadecenoate (n-C16:1) => AMP + Phosphatidylethanolamine (dihexadec-9enoyl, n-C16:1) + Diphosphate in the cytosol. 2-acyl-glycerophospho-ethanolamine acyltransferase (n-C16:1), encoded by aas [ECIAI39_3256]. MetaNetX MNXR94761.
- 2-Acyl-sn-glycero-3-phosphoglycerol (n-C16:1) + ATP + Hexadecenoate (n-C16:1) => AMP + Phosphatidylglycerol (dihexadec-9-enoyl, n-C16:1) + Diphosphate in the cytosol. 2-acyl-glycerophospho-glycerol acyltransferase (n-C16:1), encoded by aas [ECIAI39_3256]. MetaNetX MNXR94775.
- H+ + Octadecanoyl-ACP (n-C18:0ACP) + Phosphate => Acyl carrier protein + Octadecanoyl-phosphate (n-C18:0) in the cytosol. Acyl-(acyl carrier protein):phosphate acyltransferase (C18:0), encoded by acpP [ECIAI39_2067] and plsX [ECIAI39_2071]. MetaNetX MNXR95400.
- H2O + Octadecanoyl-phosphate (n-C18:0) => 2 H+ + Octadecanoate (n-C18:0) + Phosphate in the cytosol. Acylphosphatase (C18:0), encoded by yccX [ECIAI39_2177]. MetaNetX MNXR95881.
- 2-Acyl-sn-glycero-3-phosphoethanolamine (n-C18:0) + ATP + Octadecanoate (n-C18:0) => AMP + Phosphatidylethanolamine (dioctadecanoyl, n-C18:0) + Diphosphate in the cytosol. 2-acyl-glycerophospho-ethanolamine acyltransferase (n-C18:0) (EC 2.3.1.40), encoded by aas [ECIAI39_3256]. MetaNetX MNXR94762.
- 2-Acyl-sn-glycero-3-phosphoglycerol (n-C18:0) + ATP + Octadecanoate (n-C18:0) => AMP + Phosphatidylglycerol (dioctadecanoyl, n-C18:0) + Diphosphate in the cytosol. 2-acyl-glycerophospho-glycerol acyltransferase (n-C18:0), encoded by aas [ECIAI39_3256]. MetaNetX MNXR94776.
- H+ + Cis-octadec-11-enoyl-[acyl-carrier protein] (n-C18:1) + Phosphate => Acyl carrier protein + Octadecanoyl-phosphate (n-C18:1) in the cytosol. Acyl-(acyl carrier protein):phosphate acyltransferase (C18:1), encoded by acpP [ECIAI39_2067] and plsX [ECIAI39_2071]. MetaNetX MNXR95401.
- H2O + Octadecanoyl-phosphate (n-C18:1) => 2 H+ + Octadecenoate (n-C18:1) + Phosphate in the cytosol. Acylphosphatase (C18:1), encoded by yccX [ECIAI39_2177]. MetaNetX MNXR95882.
- 2-Acyl-sn-glycero-3-phosphoethanolamine (n-C18:1) + ATP + Octadecenoate (n-C18:1) => AMP + Phosphatidylethanolamine (dioctadec-11-enoyl, n-C18:1) + Diphosphate in the cytosol. 2-acyl-glycerophospho-ethanolamine acyltransferase (n-C18:1), encoded by aas [ECIAI39_3256]. MetaNetX MNXR94763.
- 2-Acyl-sn-glycero-3-phosphoglycerol (n-C18:1) + ATP + Octadecenoate (n-C18:1) => AMP + Phosphatidylglycerol (dioctadec-11-enoyl, n-C18:1) + Diphosphate in the cytosol. 2-acyl-glycerophospho-glycerol acyltransferase (n-C18:1), encoded by aas [ECIAI39_3256]. MetaNetX MNXR94777.
- Acetol cytosol + H+ + NADH => (R)-Propane-1,2-diol + NAD+ in the cytosol. Aldose reductase (acetol), encoded by gldA [ECIAI39_3043]. MetaNetX MNXR95790.
- Sn-Glycero-3-phosphocholine + H2O => Choline + Glycerol 3-phosphate + H+ in the cytosol. Glycerophosphodiester phosphodiesterase (Glycerophosphocholine) (EC 3.1.4.46, 3.1.4.2), encoded by ugpQ [ECIAI39_3929]. Rhea 16061, 16063; KEGG R01030; MetaNetX MNXR100410.
- Sn-Glycero-3-phosphocholine + H2O => Choline + Glycerol 3-phosphate + H+ in the periplasm. Glycerophosphodiester phosphodiesterase (Glycerophosphocholine) (EC 3.1.4.46, 3.1.4.2), encoded by glpQ [ECIAI39_2382]. Rhea 16061, 16063; KEGG R01030; MetaNetX MNXR100410.
- Sn-Glycero-3-phosphoethanolamine + H2O => Ethanolamine + Glycerol 3-phosphate + H+ in the periplasm. Glycerophosphodiester phosphodiesterase (Glycerophosphoethanolamine) (EC 3.1.4.46, 3.1.4.2), encoded by glpQ [ECIAI39_2382]. Rhea 29320, 29322; KEGG R01470; MetaNetX MNXR100411.
- Glycerophosphoserine + H2O => Glycerol 3-phosphate + H+ + L-Serine in the cytosol. Glycerophosphodiester phosphodiesterase (Glycerophosphoserine) (EC 3.1.4.46), encoded by ugpQ [ECIAI39_3929]. Rhea 29877, 29875; MetaNetX MNXR100412.
- Glycerophosphoserine + H2O => Glycerol 3-phosphate + H+ + L-Serine in the periplasm. Glycerophosphodiester phosphodiesterase (Glycerophosphoserine) (EC 3.1.4.46), encoded by glpQ [ECIAI39_2382]. Rhea 29877, 29875; MetaNetX MNXR100412.
- Glycerophosphoglycerol + H2O => Glycerol 3-phosphate + Glycerol + H+ in the periplasm. Glycerophosphodiester phosphodiesterase (Glycerophosphoglycerol) (EC 3.1.4.46), encoded by glpQ [ECIAI39_2382]. MetaNetX MNXR100413.
- 2 Phosphatidylglycerol (didodecanoyl, n-C12:0) <=> Cardiolipin (tetradodecanoyl, n-C12:0) + Glycerol in the periplasm. Cardiolipin synthase (periplasmic, n-C12:0), encoded by ybhO [ECIAI39_0765] or cls [ECIAI39_1584]. MetaNetX MNXR96781.
- Cardiolipin (tetradodecanoyl, n-C12:0) + H2O => H+ + 1,2-didodecanoyl-sn-glycerol 3-phosphate + Phosphatidylglycerol (didodecanoyl, n-C12:0) in the periplasm. Cardiolipin hydrolase (periplasm, n-C12:0), no gene assigned. MetaNetX MNXR96774.
- H2O + 1,2-didodecanoyl-sn-glycerol 3-phosphate => 1,2-Diacyl-sn-glycerol (didodecanoyl, n-C12:0) + Phosphate in the periplasm. Phosphatidate phosphatase (periplasmic, n-C12:0), encoded by pgpB [ECIAI39_1619]. MetaNetX MNXR102347.
- H2O + 1,2-didodecanoyl-sn-glycerol 3-phosphate => 2-dodecanoyl-sn-glycerol 3-phosphate + Dodecanoate (n-C12:0) in the periplasm. Phospholipase A1 (phosphatidate, n-C12:0) (periplasm) (EC 3.1.1.32), encoded by pldA [ECIAI39_3188]. MetaNetX MNXR102967.
- H2O + 1,2-didodecanoyl-sn-glycerol 3-phosphate => 1-dodecanoyl-sn-glycerol 3-phosphate + Dodecanoate (n-C12:0) + H+ in the periplasm. Phospholipase A2 (phosphatidate, n-C12:0) (periplasm) (EC 3.1.1.4), encoded by pldA [ECIAI39_3188]. MetaNetX MNXR102989.
- H2O + Phosphatidylglycerol (didodecanoyl, n-C12:0) => 2-Acyl-sn-glycero-3-phosphoglycerol (n-C12:0) + Dodecanoate (n-C12:0) + H+ in the periplasm. Phospholipase A1 (phosphatidylglycerol, n-C12:0) (periplasm), encoded by pldA [ECIAI39_3188]. MetaNetX MNXR102981.
- H2O + Phosphatidylglycerol (didodecanoyl, n-C12:0) => 1-Acyl-sn-glycero-3-phosphoglycerol (n-C12:0) + Dodecanoate (n-C12:0) + H+ in the periplasm. Phospholipase A2 (phosphatidylglycerol, n-C12:0) (periplasm), encoded by pldA [ECIAI39_3188]. MetaNetX MNXR103003.
- 2 Phosphatidylglycerol (ditetradecanoyl, n-C14:0) <=> Cardiolipin (tetratetradecanoyl, n-C14:0) + Glycerol in the periplasm. Cardiolipin synthase (periplasmic, n-C14:0), encoded by cls [ECIAI39_1584] or ybhO [ECIAI39_0765]. MetaNetX MNXR96782.
- Cardiolipin (tetratetradecanoyl, n-C14:0) + H2O => H+ + 1,2-ditetradecanoyl-sn-glycerol 3-phosphate + Phosphatidylglycerol (ditetradecanoyl, n-C14:0) in the periplasm. Cardiolipin hydrolase (periplasm, n-C14:0), no gene assigned. MetaNetX MNXR96775.
- H2O + 1,2-ditetradecanoyl-sn-glycerol 3-phosphate => 1,2-Diacyl-sn-glycerol (ditetradecanoyl, n-C14:0) + Phosphate in the periplasm. Phosphatidate phosphatase (periplasmic, n-C14:0), encoded by pgpB [ECIAI39_1619]. MetaNetX MNXR102348.
- H2O + 1,2-ditetradecanoyl-sn-glycerol 3-phosphate => 2-tetradecanoyl-sn-glycerol 3-phosphate + Tetradecanoate (n-C14:0) in the periplasm. Phospholipase A1 (phosphatidate, n-C14:0) (periplasm) (EC 3.1.1.32), encoded by pldA [ECIAI39_3188]. MetaNetX MNXR102968.
- H2O + 1,2-ditetradecanoyl-sn-glycerol 3-phosphate => 1-tetradecanoyl-sn-glycerol 3-phosphate + H+ + Tetradecanoate (n-C14:0) in the periplasm. Phospholipase A2 (phosphatidate, n-C14:0) (periplasm) (EC 3.1.1.4), encoded by pldA [ECIAI39_3188]. MetaNetX MNXR102990.
- H2O + Phosphatidylglycerol (ditetradecanoyl, n-C14:0) => 2-Acyl-sn-glycero-3-phosphoglycerol (n-C14:0) + H+ + Tetradecanoate (n-C14:0) in the periplasm. Phospholipase A1 (phosphatidylglycerol, n-C14:0) (periplasm), encoded by pldA [ECIAI39_3188]. MetaNetX MNXR102982.
- H2O + Phosphatidylglycerol (ditetradecanoyl, n-C14:0) => 1-Acyl-sn-glycero-3-phosphoglycerol (n-C14:0) + H+ + Tetradecanoate (n-C14:0) in the periplasm. Phospholipase A2 (phosphatidylglycerol, n-C14:0) (periplasm), encoded by pldA [ECIAI39_3188]. MetaNetX MNXR103004.
- 2 Phosphatidylglycerol (ditetradec-7-enoyl, n-C14:1) <=> Cardiolipin (tetratetradec-7-enoyl, n-C14:1) + Glycerol in the periplasm. Cardiolipin synthase (periplasmic, n-C14:1), encoded by ybhO [ECIAI39_0765] or cls [ECIAI39_1584]. MetaNetX MNXR96783.
- Cardiolipin (tetratetradec-7-enoyl, n-C14:1) + H2O => H+ + 1,2-ditetradec-7-enoyl-sn-glycerol 3-phosphate + Phosphatidylglycerol (ditetradec-7-enoyl, n-C14:1) in the periplasm. Cardiolipin hydrolase (periplasm, n-C14:1), no gene assigned. MetaNetX MNXR96776.
- H2O + 1,2-ditetradec-7-enoyl-sn-glycerol 3-phosphate => 1,2-Diacyl-sn-glycerol (ditetradec-7-enoyl, n-C14:1) + Phosphate in the periplasm. Phosphatidate phosphatase (periplasmic, n-C14:1), encoded by pgpB [ECIAI39_1619]. MetaNetX MNXR102349.
- H2O + 1,2-ditetradec-7-enoyl-sn-glycerol 3-phosphate => 2-tetradec-7-enoyl-sn-glycerol 3-phosphate + Tetradecenoate (n-C14:1) in the periplasm. Phospholipase A1 (phosphatidate, n-C14:1) (periplasm) (EC 3.1.1.32), encoded by pldA [ECIAI39_3188]. MetaNetX MNXR102969.
- H2O + 1,2-ditetradec-7-enoyl-sn-glycerol 3-phosphate => 1-tetradec-7-enoyl-sn-glycerol 3-phosphate + H+ + Tetradecenoate (n-C14:1) in the periplasm. Phospholipase A2 (phosphatidate, n-C14:1) (periplasm) (EC 3.1.1.4), encoded by pldA [ECIAI39_3188]. MetaNetX MNXR102991.
- H2O + Phosphatidylglycerol (ditetradec-7-enoyl, n-C14:1) => 2-Acyl-sn-glycero-3-phosphoglycerol (n-C14:1) + H+ + Tetradecenoate (n-C14:1) in the periplasm. Phospholipase A1 (phosphatidylglycerol, n-C14:1) (periplasm), encoded by pldA [ECIAI39_3188]. MetaNetX MNXR102983.
- H2O + Phosphatidylglycerol (ditetradec-7-enoyl, n-C14:1) => 1-Acyl-sn-glycero-3-phosphoglycerol (n-C14:1) + H+ + Tetradecenoate (n-C14:1) in the periplasm. Phospholipase A2 (phosphatidylglycerol, n-C14:1) (periplasm), encoded by pldA [ECIAI39_3188]. MetaNetX MNXR103005.
- 2 Phosphatidylglycerol (dihexadecanoyl, n-C16:0) <=> Cardiolipin (tetrahexadecanoyl, n-C16:0) + Glycerol in the periplasm. Cardiolipin synthase (periplasmic, n-C16:0), encoded by ybhO [ECIAI39_0765] or cls [ECIAI39_1584]. MetaNetX MNXR96784.
- Cardiolipin (tetrahexadecanoyl, n-C16:0) + H2O => H+ + 1,2-dihexadecanoyl-sn-glycerol 3-phosphate + Phosphatidylglycerol (dihexadecanoyl, n-C16:0) in the periplasm. Cardiolipin hydrolase (periplasm, n-C16:0), no gene assigned. MetaNetX MNXR96777.
- H2O + 1,2-dihexadecanoyl-sn-glycerol 3-phosphate => 1,2-Diacyl-sn-glycerol (dihexadecanoyl, n-C16:0) + Phosphate in the periplasm. Phosphatidate phosphatase (periplasmic, n-C16:0) (EC 3.1.3.4), encoded by pgpB [ECIAI39_1619]. MetaNetX MNXR102350.
- H2O + 1,2-dihexadecanoyl-sn-glycerol 3-phosphate => 2-hexadecanoyl-sn-glycerol 3-phosphate + Hexadecanoate (n-C16:0) in the periplasm. Phospholipase A1 (phosphatidate, n-C16:0) (periplasm) (EC 3.1.1.32), encoded by pldA [ECIAI39_3188]. MetaNetX MNXR102970.
- H2O + 1,2-dihexadecanoyl-sn-glycerol 3-phosphate => 1-hexadecanoyl-sn-glycerol 3-phosphate + H+ + Hexadecanoate (n-C16:0) in the periplasm. Phospholipase A2 (phosphatidate, n-C16:0) (periplasm) (EC 3.1.1.4), encoded by pldA [ECIAI39_3188]. MetaNetX MNXR102992.
- H2O + Phosphatidylglycerol (dihexadecanoyl, n-C16:0) => 2-Acyl-sn-glycero-3-phosphoglycerol (n-C16:0) + H+ + Hexadecanoate (n-C16:0) in the periplasm. Phospholipase A1 (phosphatidylglycerol, n-C16:0) (periplasm), encoded by pldA [ECIAI39_3188]. MetaNetX MNXR102984.
- H2O + Phosphatidylglycerol (dihexadecanoyl, n-C16:0) => 1-Acyl-sn-glycero-3-phosphoglycerol (n-C16:0) + H+ + Hexadecanoate (n-C16:0) in the periplasm. Phospholipase A2 (phosphatidylglycerol, n-C16:0) (periplasm), encoded by pldA [ECIAI39_3188]. MetaNetX MNXR103006.
- 2 Phosphatidylglycerol (dihexadec-9-enoyl, n-C16:1) <=> Cardiolipin (tetrahexadec-9-enoyl, n-C16:1) + Glycerol in the periplasm. Cardiolipin synthase (periplasmic, n-C16:1), encoded by cls [ECIAI39_1584] or ybhO [ECIAI39_0765]. MetaNetX MNXR96786.
- Cardiolipin (tetrahexadec-9-enoyl, n-C16:1) + H2O => H+ + 1,2-dihexadec-9-enoyl-sn-glycerol 3-phosphate + Phosphatidylglycerol (dihexadec-9-enoyl, n-C16:1) in the periplasm. Cardiolipin hydrolase (periplasm, n-C16:1), no gene assigned. MetaNetX MNXR96778.
- H2O + 1,2-dihexadec-9-enoyl-sn-glycerol 3-phosphate => 1,2-Diacyl-sn-glycerol (dihexadec-9-enoyl, n-C16:1) + Phosphate in the periplasm. Phosphatidate phosphatase (periplasmic, n-C16:1), encoded by pgpB [ECIAI39_1619]. MetaNetX MNXR102353.
- H2O + 1,2-dihexadec-9-enoyl-sn-glycerol 3-phosphate => 2-hexadec-9-enoyl-sn-glycerol 3-phosphate + Hexadecenoate (n-C16:1) in the periplasm. Phospholipase A1 (phosphatidate, n-C16:1) (periplasm), encoded by pldA [ECIAI39_3188]. MetaNetX MNXR102971.
- H2O + 1,2-dihexadec-9-enoyl-sn-glycerol 3-phosphate => 1-hexadec-9-enoyl-sn-glycerol 3-phosphate + H+ + Hexadecenoate (n-C16:1) in the periplasm. Phospholipase A2 (phosphatidate, n-C16:1) (periplasm), encoded by pldA [ECIAI39_3188]. MetaNetX MNXR102993.
- H2O + Phosphatidylglycerol (dihexadec-9-enoyl, n-C16:1) => 2-Acyl-sn-glycero-3-phosphoglycerol (n-C16:1) + H+ + Hexadecenoate (n-C16:1) in the periplasm. Phospholipase A1 (phosphatidylglycerol, n-C16:1) (periplasm), encoded by pldA [ECIAI39_3188]. MetaNetX MNXR102985.
- H2O + Phosphatidylglycerol (dihexadec-9-enoyl, n-C16:1) => 1-Acyl-sn-glycero-3-phosphoglycerol (n-C16:1) + H+ + Hexadecenoate (n-C16:1) in the periplasm. Phospholipase A2 (phosphatidylglycerol, n-C16:1) (periplasm), encoded by pldA [ECIAI39_3188]. MetaNetX MNXR103007.
- 2 Phosphatidylglycerol (dioctadecanoyl, n-C18:0) <=> Cardiolipin (tetraoctadecanoyl, n-C18:0) + Glycerol in the periplasm. Cardiolipin synthase (periplasmic, n-C18:0), encoded by ybhO [ECIAI39_0765] or cls [ECIAI39_1584]. MetaNetX MNXR96787.
- Cardiolipin (tetraoctadecanoyl, n-C18:0) + H2O => H+ + 1,2-dioctadecanoyl-sn-glycerol 3-phosphate + Phosphatidylglycerol (dioctadecanoyl, n-C18:0) in the periplasm. Cardiolipin hydrolase (periplasm, n-C18:0), no gene assigned. MetaNetX MNXR96779.
- H2O + 1,2-dioctadecanoyl-sn-glycerol 3-phosphate => 1,2-Diacyl-sn-glycerol (dioctadecanoyl, n-C18:0) + Phosphate in the periplasm. Phosphatidate phosphatase (periplasmic, n-C18:0), encoded by pgpB [ECIAI39_1619]. MetaNetX MNXR102354.
- H2O + 1,2-dioctadecanoyl-sn-glycerol 3-phosphate => 2-octadecanoyl-sn-glycerol 3-phosphate + Octadecanoate (n-C18:0) in the periplasm. Phospholipase A1 (phosphatidate, n-C18:0) (periplasm) (EC 3.1.1.32), encoded by pldA [ECIAI39_3188]. MetaNetX MNXR102972.
- H2O + 1,2-dioctadecanoyl-sn-glycerol 3-phosphate => 1-octadecanoyl-sn-glycerol 3-phosphate + H+ + Octadecanoate (n-C18:0) in the periplasm. Phospholipase A2 (phosphatidate, n-C18:0) (periplasm) (EC 3.1.1.4), encoded by pldA [ECIAI39_3188]. MetaNetX MNXR102994.
- H2O + Phosphatidylglycerol (dioctadecanoyl, n-C18:0) => 2-Acyl-sn-glycero-3-phosphoglycerol (n-C18:0) + H+ + Octadecanoate (n-C18:0) in the periplasm. Phospholipase A1 (phosphatidylglycerol, n-C18:0) (periplasm), encoded by pldA [ECIAI39_3188]. MetaNetX MNXR102986.
- H2O + Phosphatidylglycerol (dioctadecanoyl, n-C18:0) => 1-Acyl-sn-glycero-3-phosphoglycerol (n-C18:0) + H+ + Octadecanoate (n-C18:0) in the periplasm. Phospholipase A2 (phosphatidylglycerol, n-C18:0) (periplasm), encoded by pldA [ECIAI39_3188]. MetaNetX MNXR103008.
- 2 Phosphatidylglycerol (dioctadec-11-enoyl, n-C18:1) <=> Cardiolipin (tetraoctadec-11-enoyl, n-C18:1) + Glycerol in the periplasm. Cardiolipin synthase (periplasmic, n-C18:1), encoded by ybhO [ECIAI39_0765] or cls [ECIAI39_1584]. MetaNetX MNXR96788.
- Cardiolipin (tetraoctadec-11-enoyl, n-C18:1) + H2O => H+ + 1,2-dioctadec-11-enoyl-sn-glycerol 3-phosphate + Phosphatidylglycerol (dioctadec-11-enoyl, n-C18:1) in the periplasm. Cardiolipin hydrolase (periplasm, n-C18:1), no gene assigned. MetaNetX MNXR96780.
- H2O + 1,2-dioctadec-11-enoyl-sn-glycerol 3-phosphate => 1,2-Diacyl-sn-glycerol (dioctadec-11-enoyl, n-C18:1) + Phosphate in the periplasm. Phosphatidate phosphatase (periplasmic, n-C18:1), encoded by pgpB [ECIAI39_1619]. MetaNetX MNXR102356.
- H2O + 1,2-dioctadec-11-enoyl-sn-glycerol 3-phosphate => 2-octadec-11-enoyl-sn-glycerol 3-phosphate + Octadecenoate (n-C18:1) in the periplasm. Phospholipase A1 (phosphatidate, n-C18:1) (periplasm), encoded by pldA [ECIAI39_3188]. MetaNetX MNXR102973.
- H2O + 1,2-dioctadec-11-enoyl-sn-glycerol 3-phosphate => 1-octadec-11-enoyl-sn-glycerol 3-phosphate + H+ + Octadecenoate (n-C18:1) in the periplasm. Phospholipase A2 (phosphatidate, n-C18:1) (periplasm), encoded by pldA [ECIAI39_3188]. MetaNetX MNXR102995.
- H2O + Phosphatidylglycerol (dioctadec-11-enoyl, n-C18:1) => 2-Acyl-sn-glycero-3-phosphoglycerol (n-C18:1) + H+ + Octadecenoate (n-C18:1) in the periplasm. Phospholipase A1 (phosphatidylglycerol, n-C18:1) (periplasm), encoded by pldA [ECIAI39_3188]. MetaNetX MNXR102987.
- H2O + Phosphatidylglycerol (dioctadec-11-enoyl, n-C18:1) => 1-Acyl-sn-glycero-3-phosphoglycerol (n-C18:1) + H+ + Octadecenoate (n-C18:1) in the periplasm. Phospholipase A2 (phosphatidylglycerol, n-C18:1) (periplasm), encoded by pldA [ECIAI39_3188]. MetaNetX MNXR103009.
- Sn-Glycero-3-phospho-1-inositol + H2O => Glycerol 3-phosphate + H+ + Myo-Inositol in the cytosol. Glycerophosphodiester phosphodiesterase (Glycerophosphoinositol) (EC 3.1.4.44), encoded by ugpQ [ECIAI39_3929]. Rhea 16502, 16501; KEGG R01193; MetaNetX MNXR100414.
- Sn-Glycero-3-phospho-1-inositol + H2O => Glycerol 3-phosphate + H+ + Myo-Inositol in the periplasm. Glycerophosphodiester phosphodiesterase (Glycerophosphoinositol) (EC 3.1.4.44), encoded by glpQ [ECIAI39_2382]. Rhea 16502, 16501; KEGG R01193; MetaNetX MNXR100414.
- 2-dodecanoyl-sn-glycerol 3-phosphate + H2O => Dodecanoate (n-C12:0) + Glycerol 3-phosphate + 2 H+ in the cytosol. Lysophospholipase L2 (2-acylglycerophosphotidate, n-C12:0) (EC 3.1.1.5), encoded by pldB [ECIAI39_3184]. MetaNetX MNXR101162.
- 2-tetradecanoyl-sn-glycerol 3-phosphate + H2O => Glycerol 3-phosphate + 2 H+ + Tetradecanoate (n-C14:0) in the cytosol. Lysophospholipase L2 (2-acylglycerophosphotidate, n-C14:0) (EC 3.1.1.5), encoded by pldB [ECIAI39_3184]. MetaNetX MNXR101163.
- 2-tetradec-7-enoyl-sn-glycerol 3-phosphate + H2O => Glycerol 3-phosphate + 2 H+ + Tetradecenoate (n-C14:1) in the cytosol. Lysophospholipase L2 (2-acylglycerophosphotidate, n-C14:1) (EC 3.1.1.5), encoded by pldB [ECIAI39_3184]. MetaNetX MNXR101164.
- 2-hexadecanoyl-sn-glycerol 3-phosphate + H2O => Glycerol 3-phosphate + 2 H+ + Hexadecanoate (n-C16:0) in the cytosol. Lysophospholipase L2 (2-acylglycerophosphotidate, n-C16:0) (EC 3.1.1.5), encoded by pldB [ECIAI39_3184]. MetaNetX MNXR101165.
- 2-hexadec-9-enoyl-sn-glycerol 3-phosphate + H2O => Glycerol 3-phosphate + 2 H+ + Hexadecenoate (n-C16:1) in the cytosol. Lysophospholipase L2 (2-acylglycerophosphotidate, n-C16:1), encoded by pldB [ECIAI39_3184]. MetaNetX MNXR101166.
- 2-octadecanoyl-sn-glycerol 3-phosphate + H2O => Glycerol 3-phosphate + 2 H+ + Octadecanoate (n-C18:0) in the cytosol. Lysophospholipase L2 (2-acylglycerophosphotidate, n-C18:0) (EC 3.1.1.5), encoded by pldB [ECIAI39_3184]. MetaNetX MNXR101167.
- 2-octadec-11-enoyl-sn-glycerol 3-phosphate + H2O => Glycerol 3-phosphate + 2 H+ + Octadecenoate (n-C18:1) in the cytosol. Lysophospholipase L2 (2-acylglycerophosphotidate, n-C18:1), encoded by pldB [ECIAI39_3184]. MetaNetX MNXR101168.
- 2-Acyl-sn-glycero-3-phosphoethanolamine (n-C12:0) + H2O => Dodecanoate (n-C12:0) + Sn-Glycero-3-phosphoethanolamine + H+ in the cytosol. Lysophospholipase L2 (2-acylglycerophosphoethanolamine, n-C12:0), encoded by pldB [ECIAI39_3184]. MetaNetX MNXR101183.
- 2-Acyl-sn-glycero-3-phosphoethanolamine (n-C14:0) + H2O => Sn-Glycero-3-phosphoethanolamine + H+ + Tetradecanoate (n-C14:0) in the cytosol. Lysophospholipase L2 (2-acylglycerophosphoethanolamine, n-C14:0), encoded by pldB [ECIAI39_3184]. MetaNetX MNXR101184.
- 2-Acyl-sn-glycero-3-phosphoethanolamine (n-C14:1) + H2O => Sn-Glycero-3-phosphoethanolamine + H+ + Tetradecenoate (n-C14:1) in the cytosol. Lysophospholipase L2 (2-acylglycerophosphoethanolamine, n-C14:1), encoded by pldB [ECIAI39_3184]. MetaNetX MNXR101185.
- 2-Acyl-sn-glycero-3-phosphoethanolamine (n-C16:0) + H2O => Sn-Glycero-3-phosphoethanolamine + H+ + Hexadecanoate (n-C16:0) in the cytosol. Lysophospholipase L2 (2-acylglycerophosphoethanolamine, n-C16:0) (EC 3.1.1.5), encoded by pldB [ECIAI39_3184]. MetaNetX MNXR101186.
- 2-Acyl-sn-glycero-3-phosphoethanolamine (n-C16:1) + H2O => Sn-Glycero-3-phosphoethanolamine + H+ + Hexadecenoate (n-C16:1) in the cytosol. Lysophospholipase L2 (2-acylglycerophosphoethanolamine, n-C16:1), encoded by pldB [ECIAI39_3184]. MetaNetX MNXR101187.
- 2-Acyl-sn-glycero-3-phosphoethanolamine (n-C18:0) + H2O => Sn-Glycero-3-phosphoethanolamine + H+ + Octadecanoate (n-C18:0) in the cytosol. Lysophospholipase L2 (2-acylglycerophosphoethanolamine, n-C18:0) (EC 3.1.1.5), encoded by pldB [ECIAI39_3184]. MetaNetX MNXR101188.
- 2-Acyl-sn-glycero-3-phosphoethanolamine (n-C18:1) + H2O => Sn-Glycero-3-phosphoethanolamine + H+ + Octadecenoate (n-C18:1) in the cytosol. Lysophospholipase L2 (2-acylglycerophosphoethanolamine, n-C18:1), encoded by pldB [ECIAI39_3184]. MetaNetX MNXR101189.
- 2-Acyl-sn-glycero-3-phosphoglycerol (n-C12:0) + H2O => Dodecanoate (n-C12:0) + Glycerophosphoglycerol + H+ in the cytosol. Lysophospholipase L2 (2-acylglycerophosphoglycerol, n-C12:0), encoded by pldB [ECIAI39_3184]. MetaNetX MNXR101190.
- 2-Acyl-sn-glycero-3-phosphoglycerol (n-C14:0) + H2O => Glycerophosphoglycerol + H+ + Tetradecanoate (n-C14:0) in the cytosol. Lysophospholipase L2 (2-acylglycerophosphoglycerol, n-C14:0), encoded by pldB [ECIAI39_3184]. MetaNetX MNXR101191.
- 2-Acyl-sn-glycero-3-phosphoglycerol (n-C14:1) + H2O => Glycerophosphoglycerol + H+ + Tetradecenoate (n-C14:1) in the cytosol. Lysophospholipase L2 (2-acylglycerophosphoglycerol, n-C14:1), encoded by pldB [ECIAI39_3184]. MetaNetX MNXR101192.
- 2-Acyl-sn-glycero-3-phosphoglycerol (n-C16:0) + H2O => Glycerophosphoglycerol + H+ + Hexadecanoate (n-C16:0) in the cytosol. Lysophospholipase L2 (2-acylglycerophosphoglycerol, n-C16:0), encoded by pldB [ECIAI39_3184]. MetaNetX MNXR101193.
- 2-Acyl-sn-glycero-3-phosphoglycerol (n-C16:1) + H2O => Glycerophosphoglycerol + H+ + Hexadecenoate (n-C16:1) in the cytosol. Lysophospholipase L2 (2-acylglycerophosphoglycerol, n-C16:1), encoded by pldB [ECIAI39_3184]. MetaNetX MNXR101194.
- 2-Acyl-sn-glycero-3-phosphoglycerol (n-C18:0) + H2O => Glycerophosphoglycerol + H+ + Octadecanoate (n-C18:0) in the cytosol. Lysophospholipase L2 (2-acylglycerophosphoglycerol, n-C18:0), encoded by pldB [ECIAI39_3184]. MetaNetX MNXR101195.
- 2-Acyl-sn-glycero-3-phosphoglycerol (n-C18:1) + H2O => Glycerophosphoglycerol + H+ + Octadecenoate (n-C18:1) in the cytosol. Lysophospholipase L2 (2-acylglycerophosphoglycerol, n-C18:1), encoded by pldB [ECIAI39_3184]. MetaNetX MNXR101196.
- H2O + Phosphatidylglycerophosphate (didodecanoyl, n-C12:0) => Phosphatidylglycerol (didodecanoyl, n-C12:0) + Phosphate in the periplasm. Phosphatidylglycerol phosphate phosphatase (periplasm, n-C14:0) (EC 3.1.3.27), encoded by pgpA [ECIAI39_0258] or pgpB [ECIAI39_1619]. MetaNetX MNXR102560.
- H2O + Phosphatidylglycerophosphate (ditetradecanoyl, n-C14:0) => Phosphatidylglycerol (ditetradecanoyl, n-C14:0) + Phosphate in the periplasm. Phosphatidylglycerol phosphate phosphatase (periplasm, n-C14:0), encoded by pgpA [ECIAI39_0258] or pgpB [ECIAI39_1619]. MetaNetX MNXR102561.
- H2O + Phosphatidylglycerophosphate (ditetradec-7-enoyl, n-C14:1) => Phosphatidylglycerol (ditetradec-7-enoyl, n-C14:1) + Phosphate in the periplasm. Phosphatidylglycerol phosphate phosphatase (periplasm, n-C14:1), encoded by pgpA [ECIAI39_0258] or pgpB [ECIAI39_1619]. MetaNetX MNXR102562.
- H2O + Phosphatidylglycerophosphate (dihexadecanoyl, n-C16:0) => Phosphatidylglycerol (dihexadecanoyl, n-C16:0) + Phosphate in the periplasm. Phosphatidylglycerol phosphate phosphatase (periplasm, n-C16:0) (EC 3.1.3.27), encoded by pgpA [ECIAI39_0258] or pgpB [ECIAI39_1619]. MetaNetX MNXR102563.
- H2O + Phosphatidylglycerophosphate (dihexadec-9-enoyl, n-C16:1) => Phosphatidylglycerol (dihexadec-9-enoyl, n-C16:1) + Phosphate in the periplasm. Phosphatidylglycerol phosphate phosphatase (periplasm, n-C16:1) (EC 3.1.3.27), encoded by pgpA [ECIAI39_0258] or pgpB [ECIAI39_1619]. MetaNetX MNXR102565.
- H2O + Phosphatidylglycerophosphate (dioctadecanoyl, n-C18:0) => Phosphatidylglycerol (dioctadecanoyl, n-C18:0) + Phosphate in the periplasm. Phosphatidylglycerol phosphate phosphatase (periplasm, n-C18:0) (EC 3.1.3.27), encoded by pgpA [ECIAI39_0258] or pgpB [ECIAI39_1619]. MetaNetX MNXR102566.
- H2O + Phosphatidylglycerophosphate (dioctadec-11-enoyl, n-C18:1) => Phosphatidylglycerol (dioctadec-11-enoyl, n-C18:1) + Phosphate in the periplasm. Phosphatidylglycerol phosphate phosphatase (periplasm, n-C18:1) (EC 3.1.3.27), encoded by pgpA [ECIAI39_0258] or pgpB [ECIAI39_1619]. MetaNetX MNXR102567.
- H2O + Phosphatidylethanolamine (didodecanoyl, n-C12:0) => 2-Acyl-sn-glycero-3-phosphoethanolamine (n-C12:0) + Dodecanoate (n-C12:0) + H+ in the periplasm. Phospholipase A1 (phosphatidylethanolamine, n-C12:0) (periplasm), encoded by pldA [ECIAI39_3188]. MetaNetX MNXR102974.
- H2O + Phosphatidylethanolamine (ditetradecanoyl, n-C14:0) => 2-Acyl-sn-glycero-3-phosphoethanolamine (n-C14:0) + H+ + Tetradecanoate (n-C14:0) in the periplasm. Phospholipase A1 (phosphatidylethanolamine, n-C14:0) (periplasm), encoded by pldA [ECIAI39_3188]. MetaNetX MNXR102975.
- H2O + Phosphatidylethanolamine (ditetradec-7-enoyl, n-C14:1) => 2-Acyl-sn-glycero-3-phosphoethanolamine (n-C14:1) + H+ + Tetradecenoate (n-C14:1) in the periplasm. Phospholipase A1 (phosphatidylethanolamine, n-C14:1) (periplasm), encoded by pldA [ECIAI39_3188]. MetaNetX MNXR102976.
- H2O + Phosphatidylethanolamine (dihexadecanoyl, n-C16:0) => 2-Acyl-sn-glycero-3-phosphoethanolamine (n-C16:0) + H+ + Hexadecanoate (n-C16:0) in the periplasm. Phospholipase A1 (phosphatidylethanolamine, n-C16:0) (periplasm) (EC 3.1.1.32), encoded by pldA [ECIAI39_3188]. MetaNetX MNXR102977.
- H2O + Phosphatidylethanolamine (dihexadec-9enoyl, n-C16:1) => 2-Acyl-sn-glycero-3-phosphoethanolamine (n-C16:1) + H+ + Hexadecenoate (n-C16:1) in the periplasm. Phospholipase A1 (phosphatidylethanolamine, n-C16:1) (periplasm), encoded by pldA [ECIAI39_3188]. MetaNetX MNXR102978.
- H2O + Phosphatidylethanolamine (dioctadecanoyl, n-C18:0) => 2-Acyl-sn-glycero-3-phosphoethanolamine (n-C18:0) + H+ + Octadecanoate (n-C18:0) in the periplasm. Phospholipase A1 (phosphatidylethanolamine, n-C18:0) (periplasm) (EC 3.1.1.32), encoded by pldA [ECIAI39_3188]. MetaNetX MNXR102979.
- H2O + Phosphatidylethanolamine (dioctadec-11-enoyl, n-C18:1) => 2-Acyl-sn-glycero-3-phosphoethanolamine (n-C18:1) + H+ + Octadecenoate (n-C18:1) in the periplasm. Phospholipase A1 (phosphatidylethanolamine, n-C18:1) (periplasm), encoded by pldA [ECIAI39_3188]. MetaNetX MNXR102980.
- H2O + Phosphatidylethanolamine (didodecanoyl, n-C12:0) => 1-Acyl-sn-glycero-3-phosphoethanolamine (n-C12:0) + Dodecanoate (n-C12:0) + H+ in the periplasm. Phospholipase A2 (phosphatidylethanolamine, n-C12:0) (periplasm), encoded by pldA [ECIAI39_3188]. MetaNetX MNXR102996.
- H2O + Phosphatidylethanolamine (ditetradecanoyl, n-C14:0) => 1-Acyl-sn-glycero-3-phosphoethanolamine (n-C14:0) + H+ + Tetradecanoate (n-C14:0) in the periplasm. Phospholipase A2 (phosphatidylethanolamine, n-C14:0) (periplasm), encoded by pldA [ECIAI39_3188]. MetaNetX MNXR102997.
- H2O + Phosphatidylethanolamine (ditetradec-7-enoyl, n-C14:1) => 1-Acyl-sn-glycero-3-phosphoethanolamine (n-C14:1) + H+ + Tetradecenoate (n-C14:1) in the periplasm. Phospholipase A2 (phosphatidylethanolamine, n-C14:1) (periplasm), encoded by pldA [ECIAI39_3188]. MetaNetX MNXR102998.
- H2O + Phosphatidylethanolamine (dihexadecanoyl, n-C16:0) => 1-Acyl-sn-glycero-3-phosphoethanolamine (n-C16:0) + H+ + Hexadecanoate (n-C16:0) in the periplasm. Phospholipase A2 (phosphatidylethanolamine, n-C16:0) (periplasm), encoded by pldA [ECIAI39_3188]. MetaNetX MNXR102999.
- H2O + Phosphatidylethanolamine (dihexadec-9enoyl, n-C16:1) => 1-Acyl-sn-glycero-3-phosphoethanolamine (n-C16:1) + H+ + Hexadecenoate (n-C16:1) in the periplasm. Phospholipase A2 (phosphatidylethanolamine, n-C16:1) (periplasm), encoded by pldA [ECIAI39_3188]. MetaNetX MNXR103000.
- H2O + Phosphatidylethanolamine (dioctadecanoyl, n-C18:0) => 1-Acyl-sn-glycero-3-phosphoethanolamine (n-C18:0) + H+ + Octadecanoate (n-C18:0) in the periplasm. Phospholipase A2 (phosphatidylethanolamine, n-C18:0) (periplasm), encoded by pldA [ECIAI39_3188]. MetaNetX MNXR143296.
- H2O + Phosphatidylethanolamine (dioctadec-11-enoyl, n-C18:1) => 1-Acyl-sn-glycero-3-phosphoethanolamine (n-C18:1) + H+ + Octadecenoate (n-C18:1) in the periplasm. Phospholipase A2 (phosphatidylethanolamine, n-C18:1) (periplasm), encoded by pldA [ECIAI39_3188]. MetaNetX MNXR103002.